Reaction: gamma-L-glutamyl-L-glutamyl-[tubulin] + ATP + L-glutamate = L-glutamyl-gamma-L-glutamyl-L-glutamyl-[tubulin] + ADP + phosphate
Not balanced or not checked.

The same reaction in each source database:
- Rhea: gamma-L-glutamyl-L-glutamyl-[tubulin] + L-glutamate + ATP = L-glutamyl-gamma-L-glutamyl-L-glutamyl-[tubulin] + ADP + phosphate + H(+)

Names: tubulin-glutamate ligase
EC numbers: 6.3.2.61 (tubulin-glutamate ligase)
Source identifiers: Rhea 69200
MetaNetX MNXR201225
